Organism: Homo sapiens

Steps, following the curated links (steps without a link are placed after those that make their inputs):

Reaction 1: M protein gets N-glycosylated
nucleotide-sugar [endoplasmic reticulum lumen] + nascent M [endoplasmic reticulum lumen] -> N-glycan M {N-glycosylated residue at 4} [endoplasmic reticulum membrane] + nucleoside 5'-diphosphate(3−) [endoplasmic reticulum lumen] + H+ [endoplasmic reticulum lumen]
Protein M is exclusively N-glycosylated at asparagine 4 by an unknown glycosyltransferase. However, further processing of N-linked glycans is prevented in SARS-CoV-infected cells. Both the glycosylated and nonglycosylated M is incorporated into the virion. In summary, glycosylation of M is neither a prerequisite for intra-cellular transport nor for recruitment into the virion (Voss et al, 2006).
PMID: 16442106
Follows, from another pathway: mRNA5 is translated to protein M
Followed by: step 2

Reaction 2: Glycosylated M localizes to the Golgi membrane
N-glycan M {N-glycosylated residue at 4} [endoplasmic reticulum membrane] -> N-glycan M {N-glycosylated residue at 4} [endoplasmic reticulum-Golgi intermediate compartment membrane]
Protein M accumulates in the Golgi complex and recruits Spike protein to the sites of virus assembly and budding in the ERGIC (Voss et al, 2009).
PMID: 19534833
Leads on, in another pathway, to: M protein oligomerization

Reaction 3: Protein M localizes to the Golgi membrane
nascent M [endoplasmic reticulum lumen] -> M(1-221) [endoplasmic reticulum-Golgi intermediate compartment membrane]
Protein M accumulates in the Golgi complex and recruits Spike protein to the sites of virus assembly and budding in the ERGIC (Voss et al, 2009).
PMID: 19534833
Follows, from another pathway: mRNA5 is translated to protein M
Leads on, in another pathway, to: M protein oligomerization

Genes (0): 
Severe acute respiratory syndrome-related coronavirus genes: M

Pathway: Maturation of protein M
Reactome R-HSA-9683612; GO: viral protein processing (GO:0019082)

Part of: Translation of Structural Proteins

Protein M, part of which is N-glycosylated, accumulates in the Golgi complex and recruits Spike protein to the sites of virus assembly and budding in the ERGIC (Voss et al, 2006; Voss et al, 2009).
PMID: 19534833, 16442106